Organism: Mus musculus
Source: miRTarBase
Content: experimentally tested microRNA to target interactions; genes are those of the organism named

Repressed targets with strong evidence (1):
- Nos1 (nitric oxide synthase 1, neuronal): Immunoprecipitaion (IP), in vitro cullelar assays, Luciferase reporter assay, qRT-PCR, Western blotting (site UGCUUAUCAGUGCUAGGGAUG); PMID 32779043

Weak evidence from HITS-CLIP, PMID 21258322 (5):
Trim43b, Mrpl41, Lars2, Rhag, Irs4

Weak evidence from HITS-CLIP, PMID 23142080 (1):
Ufd1

Weak evidence from HITS-CLIP, PMID 23597149 (2):
- Elovl1 (ELOVL fatty acid elongase 1)
- 2900026A02Rik (RIKEN cDNA 2900026A02 gene)

Weak evidence from HITS-CLIP, PMID 25083871 (15):
Il21 Or52n4 Mgat4a Jarid2 Mtor Nsd2 Slc8a1 Tspan12 Senp1 Smg1 Htr3b Ubp1 Akr1c14 Tmprss15 Gramd1c

microRNA: mmu-miR-188-5p
